Relations of Homo sapiens CHKA in PhosphoSitePlus, through Pathway Commons

CHKA has its phosphorylation controlled by PRKAA1 [PMID 35463311]; PRKAA2 [PMID 35463311]; SRC [PMID 21822308].